actein
Rattus norvegicus, Comparative Toxicogenomics Database, MeSH C096064

Actein results in increased expression of protein:
- A2m, Acox2, Alox15, Ca3, Cxcl2, Fmo1, Idi1, Isg15, Lcn2, Mx1, Oas1a, Oasl, Pcsk9, Rgs5, S100a8, S100a9, Sdf2l1, Sqle, Usp18 (PMID 29969672)

Actein results in decreased expression of protein:
- Ascl1, Ccnd1, Ces1e, Cyp2j3, Dipk1c, Hamp, Id1, Lgalsl, Noct, Npas2, Nr0b2, Scd, Slc25a30, Tsku, Tsx, Usp2, Zfp354a (PMID 29969672)

Actein results in increased expression of mRNA:
- A2m, C4bpa, C4bpb, C5, Cd44, Cxcl1, Cyp7a1, Fas, Fdps, Flt1, Hmgcs1, Nqo1, Psmb10, S100a9, Tfrc, Tspo (PMID 19527300)

Actein results in decreased expression of mRNA:
- Acox1, Apcs, Atp5me, Ccnd1, Cyp2c22, Epo, Gpd2, Me1, Scd (PMID 19527300)

Actein affects the expression of mRNA:
- Ccnd1, Hmgcr, Hmgcs1, Hsd17b7, Id3, Nqo1, S100a9 (PMID 19527300)
